Organism: Homo sapiens
Source: DisGeNet, disease

Members (4):
1. ATF3, DGKK, HSD3B2, MAMLD1

Category: Hypospadias